Abi1 (MGI:MGI:104913)
GO-CAM causal activity model. Organism: Mus musculus.

Annotated activities:
- Abi1 acts causally upstream of or within megakaryocyte development (results in development of megakaryocyte) [mutant phenotype: PMID 17664349]
- Abi1 acts causally upstream of or within lamellipodium morphogenesis (occurs in megakaryocyte) [mutant phenotype: PMID 17664349]
- Abi1 acts causally upstream of or within dendrite morphogenesis (occurs in hippocampal neuron) [direct assay: PMID 25297099]
- Abi1 acts causally upstream of or within somitogenesis [mutant phenotype: PMID 15755804]
- Abi1 acts causally upstream of or within positive regulation of protein tyrosine kinase activity [sequence orthology: PMID 17101133]
- Abi1 has protein binding; input Camk2a [physical interaction: PMID 25297099]
- Abi1 has protein binding; input Baiap2 [physical interaction: PMID 19208628]
- Abi1 has protein tyrosine kinase activator activity [direct assay: PMID 12672821]
Other statements:
- Abi1 (located in cell leading edge (part of embryo mesoderm; part of mesodermal cell)) [direct assay: PMID 16831833]
- Abi1 (located in cell leading edge) [direct assay: PMID 19200726]
- Abi1 (located in intracellular anatomical structure) [sequence orthology: PMID 17101133]
- Abi1 (located in lamellipodium) [direct assay: PMID 12672821]